Target: unc-51 like autophagy activating kinase 2
Class: enzyme
Family: Unc-51-like kinase (ULK) family
Genes: human ULK2; mouse Ulk2; rat Ulk2

Ligands:
SBP-7455 (inhibitor, inhibition; pIC50 5.9; human; PMID 33200929)